Mycolipanoyl-CoA (cpd37101) in ModelSEED biochemistry

formula C47H81N7O17P3RS, charge -4; SMILES *CCCCCCCCCCCCCCCCC[C@H](C)C[C@H](C)C[C@H](C)C(=O)SCCNC(=O)CCNC(=O)[C@H](O)C(C)(C)COP(=O)([O-])OP(=O)([O-])OC[C@H]1O[C@@H](n2cnc3c(N)ncnc32)[C@H](O)[C@@H]1OP(=O)([O-])[O-]

Synonyms: a (2S,4S,6S)-2,4,6-trimethyl-very-long-chain fatty acyl-CoA; a mycolipanoyl-CoA

MetaCyc Mycolipanoyl-CoA

Formed in:
- ATP + CoA + Mycolipanoic-Acids <=> PPi + AMP + Mycolipanoyl-CoA (rxn44145)
Consumed in:
- O2 + Donor-H2 + Mycolipanoyl-CoA <=> 2 H2O + Acceptor + Mycolipenyl-CoA (rxn42161, EC 1.14.19.M9)